Nudt11 (MGI:MGI:1930957)
GO-CAM causal activity model. Organism: Mus musculus.

Annotated activities:
- Nudt11 has diphosphoinositol-polyphosphate diphosphatase activity [direct assay: PMID 12689335]